Terrequinone A biosynthesis (Emericella nidulans)
GO-CAM causal activity model. Organism: Aspergillus nidulans FGSC A4.

Activities in causal order:
1. L-tryptophan:phenylpyruvate transaminase activity, enabled by tdiD [direct assay: PMID 17704773]
   L-tryptophan => 3-(indol-3-yl)pyruvate [PMID 17704773]
   part of: terrequinone A biosynthetic process [PMID 17704773]
2. non-ribosomal peptide synthetase activity, enabled by tdiA [direct assay: PMID 17704773]
   input: 3-(indol-3-yl)pyruvate [PMID 17704773]
   part of: terrequinone A biosynthetic process [PMID 17704773]
   provides input for step 3 (tdiB prenyltransferase activity) [direct assay: 17704773]
3. prenyltransferase activity, enabled by tdiB [direct assay: PMID 18029206]
   part of: terrequinone A biosynthetic process [PMID 18029206]
   provides input for step 4 (tdiC oxidoreductase activity) [direct assay: 18029206]
4. oxidoreductase activity, enabled by tdiC [mutant phenotype: PMID 17704773]
   part of: terrequinone A biosynthetic process [PMID 17704773]
   provides input for step 5 (tdiE catalytic activity) [mutant phenotype: 17704773]
5. catalytic activity, enabled by tdiE [mutant phenotype: PMID 17704773]
   output: terrequinone A [PMID 17704773]
   part of: terrequinone A biosynthetic process [PMID 17704773]

Gene products: tdiA, tdiB, tdiC, tdiD, tdiE